# NRXN3
Organism: Homo sapiens
Identifier: A0A0A0MR89

Regulation collected from pathway and interaction resources:
NLGN1 (Neuroligin-1) acts on NRXN3 [EMBRACE, Ramilowski2015; PMID 8576240]
NLGN2 (Neuroligin-2) acts on NRXN3 [EMBRACE, Ramilowski2015; PMID 8576240]
NXPH1 (Neurexophilin-1) acts on NRXN3 [EMBRACE, Ramilowski2015; PMID 9856994]
NXPH3 (Neurexophilin-3) acts on NRXN3 [EMBRACE, Ramilowski2015; PMID 9856994]

Intercellular roles and location: cell surface, cell surface ligand, receptor